MNXR155338: Extracellular Transport of Cortisone

Reaction: cortisone (MNXM731048) [side 1] = cortisone (MNXM731048) [side 2]
Mass and charge balanced. Transport between compartments.
Compounds:
- cortisone (MNXM731048; chebi:16962), C21H28O5, charge 0, SMILES C[C@]12CCC(=O)C=C1CC[C@@H]1[C@@H]2C(=O)C[C@@]2(C)[C@H]1CC[C@]2(O)C(=O)CO

The same reaction in each source database:
- BiGG CORTSNt (Extracellular Transport of Cortisone): Cortsn r [extracellular] = Cortsn r [cytosol]
- BiGG CORTSNti (Intracellular Transport of Cortisone): Cortsn r [cytosol] = Cortsn r [endoplasmic reticulum]
- BiGG EX_cortsn_e (Exchange of Cortisone): Cortsn r [model boundary] = Cortsn r [extracellular]
- VMH CORTSNt: cortisone [cytosol] => cortisone [extracellular]
- VMH CORTSNti: cortisone [endoplasmic reticulum] => cortisone [cytosol]
